Pathway figure: An example paths-between query to find the two distinct directed links between two simple chemicals in the Urea cycle pathway  with k = 7
Paper: SyBLaRS: A web service for laying out, rendering and mining biological maps in SBGN, SBML and more. Hasan Balci, et al. PLoS Comput Biol. 2022 Nov;18(11):e1010635. PMC9704760, F5
Text mining of the figure suggests these Homo sapiens genes: PPAT, OAT, ASS1, OTC, NAGS, ASL

Caption: An example paths-between query to find the two distinct directed links between two simple chemicals in the Urea cycle pathway [] with k = 7.
